MRPL10 (mitochondrial ribosomal protein L10)
Signalling relations curated in SPIKE. Organism: Homo sapiens.

Interacts with: USP22 (IP) [PMID 16169070]